superpathway of tetrahydroxyxanthone biosynthesis

Organisms with evidence: Centaurium erythraea, Clarkia breweri, Hypericum androsaemum
Source: MetaCyc
The source copy stores no step order; order and directions below are inferred from shared metabolites.

Identifier: PWY-13
Pathway class: Xanthone Biosynthesis
Sub-pathways: tetrahydroxyxanthone biosynthesis (from benzoate); tetrahydroxyxanthone biosynthesis (from 3-hydroxybenzoate)
Expected taxonomic range: Tracheophyta
Expected taxonomic range: Tracheophyta
References: PMID 11216850, 11882941, 12054436, 10397461, 12391565, 15179447, 12795704, 11190384, 10731018, 9459298, 12846828

Summary:
General Background

Xanthones are yellow pigments of phenolic origin restricted in occurrence to only a few families of higher plants and some fungi and lichens. The majority of xanthones is rarely glucosylated and has been found in basically two families of higher plants, the Clusiaceae (syn. Guttiferae) and Gentianaceae [Hostettmann89] [Bennett89].

Xanthones can be classified based on their oxygenation, prenylation and glucosylation pattern. The majority of xanthones isolated so far are of the tetraoxygenated-type which have been intensively studied in plants of the Guttiferae and Gentianaceae [PMID 11190384].

Xanthones posses a number of remarkable pharmacological traits and bioactivities (summarized in [PMID 11190384]) and have been used as, e.g. cardiovascular protective agents [PMID 15179447] and antitumor promotors [PMID 10397461]. Tetrahydroxylated xanthones can be induced by phytopathogens [PMID 12391565] and accumulate in calli and cell suspension upon treatment with plant hormones and supplements, such as naphtaleneacetic acid (NAA) in combination with kinetin [Dias00].

About This Pathway

The biosynthesis of plant xanthones originates mainly from a mixed shikimate-acetate pathway, however xanthones entirely derived from acetate have also been reported in lower plants [PMID 11190384] [Hostettmann89]. The main steps in the xanthone biosynthesis involve the condensation of shikimate and acetate moieties which constitute a benzophenone intermediate followed by a regioselective, oxidative mediated intra-molecular coupling to form the xanthone ring [Peters98].

The shikimate derivatives used as entry compounds for the tetrahydroxyxanthone biosynthesis differ in relation to the investigated plants ( Hypericum androsaemum vs Centaurium erythraea) [PMID 11216850] [PMID 11882941]. These plants belong to different families that seem to have developed biosynthetic variants of the tetrahydroxyxanthone synthesis which involves enzymes of diverse regioselectivity and substrate preference and leads to varying intermediates [Peters98] [PMID 9459298].

The biosynthesis of tetrahydroxyxanthone via 3-hydroxybenzoate in Centaurium erythraea is obtained by the stepwise condensation of 3 malonyl-CoA and 3-hydroxybenzoyl-CoA to form an intermediate tetrahydroxybenzophenone. The biosynthesis of tetrahydroxyxanthone via benzoate in Hypericum androsaemum is different from the Centaurium erythraea variant ( tetrahydroxyxanthone biosynthesis (from 3-hydroxybenzoate)) with regard to the regiospecificity and substrate usage of the involved enzymes. The benzophenone synthase prefers benzoyl-CoA [PMID 12795704], which in turn is provided by the catalytic action of a 3-hydroxybenzoate:coenzyme A ligase using benzoic acid [PMID 12054436] [PMID 9459298]. The new intermediate, 2,4,6-trihydroxybenzophenone is further hydroxylated and converted to the 2,3',4,6-tetrahydroxyphenone intermediate, common to both pathways.

The crucial step in this biosynthesis is the cyclization of the benzophenone to a xanthone, catalyzed by xanthon synthases. While in Centaurium erythraea the xanthone synthase converts this tetrahydroxybenzophenone intermediate regioselective to 1,3,5-trihydroxyxanthone the xanthone synthase of Hypericum androsaemum converts it to the 1,3,7-trihydroxyxanthone.

The last step in the biosynthesis of the tetrahydroxyxanthones is the introduction of a hydroxyl group to the C-ring of the xanthone skeleton. This reaction is carried out by the plant-specific Cytochrome P450-dependend monooxygenase xanthone-6-hydroxylase to form 1,3,5,6-tetrahydroxyxanthone in Centaurium erythraea and 1,3,6,7-tetrahydroxyxanthone in Hypericum androsaemum [PMID 10731018].

Another representative of the Gentianaceae, chirayta (Swertia chirata), again hydroxylates 1,3,5-trihydroxyxanthone in the 8-position of the C-ring resulting in the major xanthone of this species 1,3,5,8-tetrahydroxyxanthone [PMID 12846828]. However, the enzyme and corresponding reaction involved remains to be characterized.

Reactions in order:
1. 3-hydroxybenzoate + coenzyme A + ATP => 3-hydroxybenzoyl-CoA + diphosphate + AMP (EC 6.2.1.37; RXN-7488)
   enzyme: 3-hydroxybenzoate-Coenzyme A ligase, gene not recorded; cofactors: Mn2+, Mg2+; inhibited by Ca2+
   enzyme: 3-hydroxybenzoate-CoA ligase, gene not recorded
2. 3 H+ + 3-hydroxybenzoyl-CoA + 3 malonyl-CoA => 3 CO2 + 2,3',4,6-tetrahydroxybenzophenone + 4 coenzyme A (EC 2.3.1.151; 2.3.1.151-RXN)
   enzyme: benzophenone synthase, gene not recorded
3. benzoyl-CoA + 3 malonyl-CoA + 3 H+ => 2,4,6-trihydroxybenzophenone + 4 coenzyme A + 3 CO2 (EC 2.3.1.220; RXN-7481)
   enzyme: benzophenone synthase, gene not recorded (protein BPS subunit)
   enzyme: benzophenone synthase [Hypericum androsaemum], encoded by AF352395
4. H+ + 2,4,6-trihydroxybenzophenone + oxygen + NADPH => 2,3',4,6-tetrahydroxybenzophenone + NADP+ + H2O (RXN-7482)
   enzyme: benzophenone-3'-hydroxylase, gene not recorded; inhibited by plumbagin, carbon monoxide
5. 2,3',4,6-tetrahydroxybenzophenone + NADPH + oxygen => 1,3,5-trihydroxyxanthone + NADP+ + 2 H2O (RXN-7484)
   enzyme: xanthone synthase, gene not recorded; inhibited by plumbagin, carbon monoxide
   follows step 2
6. H+ + 1,3,5-trihydroxyxanthone + NADPH + oxygen => 1,3,5,8-tetrahydroxyxanthone + NADP+ + H2O (RXN-7486)
   no enzyme is linked to this step in the database
7. H+ + 1,3,5-trihydroxyxanthone + NADPH + oxygen => 1,3,5,6-tetrahydroxyxanthone + NADP+ + H2O (RXN-7487)
   enzyme: xanthone-6-hydroxylase, gene not recorded; activated by tetcyclacis (allosteric); inhibited by plumbagin, carbon monoxide
   follows step 5
8. 2,3',4,6-tetrahydroxybenzophenone + NADPH + oxygen => 1,3,7-trihydroxyxanthone + NADP+ + 2 H2O (RXN-7483)
   enzyme: xanthone synthase, gene not recorded; inhibited by plumbagin, carbon monoxide
   follows step 2, 4
9. H+ + 1,3,7-trihydroxyxanthone + NADPH + oxygen => 1,3,6,7-tetrahydroxyxanthone + NADP+ + H2O (RXN-7485)
   enzyme: xanthone-6-hydroxylase, gene not recorded; inhibited by carbon monoxide, tetcyclacis, plumbagin

Genes (1): AF352395
